MNXR114943: Latia-luciferin monooxygenase (demethylating)

Reaction: CO2 + formate + oxidized Latia luciferin + hnu + Acceptor + H2O = a reduced two electron carrier + Latia luciferin + 2 O2
Not balanced or not checked.
Compounds:
- CO2 (MNXM13; chebi:16526), CO2, charge 0, SMILES O=C=O
- formate (MNXM39; chebi:15740), CHO2, charge -1, SMILES [H]C(=O)[O-]
- oxidized Latia luciferin (MNXM4763; chebi:18015), C13H22O, charge 0, SMILES CC(=O)CCC1=C(C)CCCC1(C)C
- hnu (MNXM517; chebi:30212)
- Acceptor (MNXM8975; keggC:C00028)
- H2O (WATER; mnx:WATER), H2O, charge 0, SMILES [H]O[H]
- a reduced two electron carrier (MNXM36; metacycM:Donor-H2), H4*, charge 0, SMILES [H][*]([H])([H])[H]
- Latia luciferin (MNXM4650; chebi:17269), C15H24O2, charge 0, SMILES CC1=C(CC/C(C)=C/OC=O)C(C)(C)CCC1
- O2 (MNXM735438; chebi:15379), O2, charge 0, SMILES O=O
EC numbers: 1.14.99.21 (Latia-luciferin monooxygenase (demethylating))

The same reaction in each source database:
- MetaCyc 1.14.99.21-RXN: 2 dioxygen + Latia luciferin + a reduced two electron carrier => Latia oxyluciferin + formate + CO2 + H2O + an oxidized electron carrier + H+ + hν
